Organism: Protochlamydia amoebophila (strain UWE25)

Member: UDP-3-O-acylglucosamine N-acyltransferase, gene lpxD (pc1728), UniProt Q6MAE7, EC 2.3.1.191
  a UDP-3-O-[(3R)-3-hydroxyacyl]-alpha-D-glucosamine + a (3R)-hydroxyacyl-[ACP] = a UDP-2-N,3-O-bis[(3R)-3-hydroxyacyl]-alpha-D-glucosamine + holo-[ACP] + H(+) [RHEA:53836]
  Evidence for the pathway: by sequence model

Pathway: LPS lipid A biosynthesis (bacterial outer membrane biogenesis) in Protochlamydia amoebophila (strain UWE25).
